BioModels BIOMD0000000988: Westerhoff2020 - systems biology model of the coronavirus pandemic 2020

Organism: Severe acute respiratory syndrome coronavirus 2; Homo sapiens
Publication: PMID 32532983
Annotated as: DOID:0080600

Using standard systems biology methodologies a 14-compartment dynamic model was developed for the Corona virus epidemic. The model predicts that: (i) it will be impossible to limit lockdown intensity such that sufficient herd immunity develops for this epidemic to die down, (ii) the death toll from the SARS-CoV-2 virus decreases very strongly with increasing intensity of the lockdown, but (iii) the duration of the epidemic increases at first with that intensity and then decreases again, such that (iv) it may be best to begin with selecting a lockdown intensity beyond the intensity that leads to the maximum duration, (v) an intermittent lockdown strategy should also work and might be more acceptable socially and economically, (vi) an initially intensive but adaptive lockdown strategy should be most efficient, both in terms of its low number of casualties and shorter duration, (vii) such an adaptive lockdown strategy offers the advantage of being robust to unexpected imports of the virus, e.g. due to international travel, (viii) the eradication strategy may still be superior as it leads to even fewer deaths and a shorter period of economic downturn, but should have the adaptive strategy as backup in case of unexpected infection imports, (ix) earlier detection of infections is the most effective way in which the epidemic can be controlled, whilst waiting for vaccines.

Compartments: default (size 1) NCIT:C48156

Species
- infected_nontested: symbol infected_nontested_0; phenotype; initial 2; NCIT:C171133; NCIT:C101887
- infected_tested: symbol infected_tested_0; phenotype; initial 1; NCIT:C171133; NCIT:C47891
- uninfected_nontested: symbol uninfected_nontested_0; phenotype; initial 630000; EFO:0001460; NCIT:C101887
- uninfected_tested: symbol uninfected_tested_0; phenotype; initial 0; EFO:0001460; NCIT:C47891
- symptoms_tested: symbol symptoms_tested_0; phenotype; initial 0; NCIT:C171133; NCIT:C47891; NCIT:C173069
- symptoms_nontested: symbol symptoms_nontested_0; phenotype; initial 0; NCIT:C171133; NCIT:C101887; NCIT:C173069
- recovered_tested: symbol recovered_tested_0; phenotype; initial 0; NCIT:C47891
- recovered_nontested: symbol recovered_nontested_0; phenotype; initial 0; NCIT:C101887
- susceptible: symbol susceptible_0; protein; initial 1; fixed
- dead_corona_tested: symbol dead_corona_tested_0; phenotype; initial 0; NCIT:C171133; NCIT:C28554; NCIT:C47891
- dead_corona_nontested: symbol dead_corona_nontested_0; phenotype; initial 0; NCIT:C171133; NCIT:C28554; NCIT:C101887
- dead_noncorona: symbol dead_noncorona_0; phenotype; initial 0; NCIT:C28554
- total_population: symbol total_population_0; phenotype; initial 630003; fixed
- registered_corona: symbol registered_corona_0; initial 1; fixed
- dead_corona_perc: symbol dead_corona_perc_0; initial 0; fixed
- recovered_corona_perc: symbol recovered_corona_perc_0; initial 0; fixed
- dead_noncorona_perc: symbol dead_noncorona_perc_0; initial 0; fixed
- frac_coronaDeadOfAllDead: symbol frac_coronaDeadOfAllDead_0; fixed
- epidemic_extinguished_bool: symbol epidemic_extinguished_bool_0; initial 0; fixed
- infected_tested_div10: initial 0.1; fixed

Reactions
1. infection_uninfected_nt: uninfected_nontested => infected_nontested
   rate = default * Total_Infection_coefficient * uninfected_nontested_0
   NCIT:C171133, NCIT:C128320, NCIT:C101887
   re1 in article
2. test_uninfected: uninfected_nontested => uninfected_tested
   rate = default * Testing_Randome * uninfected_nontested_0
   EFO:0001460, NCIT:C47891
   re3 in article
3. infection_uninfected_t: uninfected_tested => infected_nontested
   rate = default * Total_Infection_coefficient * uninfected_tested_0
   NCIT:C171133, NCIT:C128320, NCIT:C47891
   re3 in article
4. test_infected: infected_nontested => infected_tested
   rate = default * Testing_Randome * infected_nontested_0
   NCIT:C47891, NCIT:C128320
   re4 in article
5. symptoms_infected_nt: infected_nontested => symptoms_nontested
   rate = default * Symptoms_appear * infected_nontested_0
   NCIT:C171133, NCIT:C173069, NCIT:C101887
   re5 in article
6. symptoms_infected_t: infected_tested => symptoms_tested
   rate = default * Symptoms_appear * infected_tested_0
   NCIT:C173069, NCIT:C171133, NCIT:C47891
   re6 in article
7. test_symptoms: symptoms_nontested => symptoms_tested
   rate = default * Testing_for_Symptoms * symptoms_nontested_0
   NCIT:C47891, NCIT:C173069
   re7 in article
8. death_c_symptoms_t: symptoms_tested => dead_corona_tested
   rate = default * Corona_death_rate_constant * symptoms_tested_0
   NCIT:C28554
   re8 in article
9. recovery_symptoms_t: symptoms_tested => recovered_tested
   rate = default * Corona_recover * symptoms_tested_0
   NCIT:C25746, NCIT:C47891, NCIT:C173069
   re9 in article
10. recovery_symptoms_nt: symptoms_nontested => recovered_nontested
   rate = default * Corona_recover * symptoms_nontested_0
   NCIT:C25746, NCIT:C101887, NCIT:C173069
   re10 in article
11. population_growth: susceptible => uninfected_nontested
   modifier: total_population (raises the rate)
   rate = default * population_growth(susceptible_0, total_population_0, Birth_rate)
   re11 in article
12. death_nc_uninfected_nt: uninfected_nontested => dead_noncorona
   rate = default * Normal_death_rate_constant_0 * uninfected_nontested_0
   NCIT:C28554
   re12 in article
13. death_recovered_t: recovered_tested => dead_noncorona
   rate = default * Normal_death_rate_constant_0 * recovered_tested_0
   NCIT:C28554
   re13 in article
14. death_nc_recovered_nt: recovered_nontested => dead_noncorona
   rate = default * Normal_death_rate_constant_0 * recovered_nontested_0
   NCIT:C28554
   re14 in article
15. death_c_infected_t: infected_tested => dead_corona_tested
   rate = default * Corona_death_rate_constant * infected_tested_0
   NCIT:C28554
   re15 in article
16. death_c_infected_nt: infected_nontested => dead_corona_nontested
   rate = default * Corona_death_rate_constant * infected_nontested_0
   NCIT:C28554
   re16 in article
17. death_nc_uninfected_t: uninfected_tested => dead_noncorona
   rate = default * Normal_death_rate_constant_0 * uninfected_tested_0
   NCIT:C28554
   re17 in article
18. death_c_symptoms_nt: symptoms_nontested => dead_corona_nontested
   rate = default * Corona_death_rate_constant * symptoms_nontested_0
   NCIT:C28554
   re18 in article

Rules and equations
- infected_tested_div10 = infected_tested_0 * default / 10
- total_population_0 = infected_nontested_0 + infected_tested_0 + uninfected_nontested_0 + uninfected_tested_0 + recovered_nontested_0 + recovered_tested_0 + symptoms_nontested_0 + symptoms_tested_0
- recovered_corona_perc_0 = (recovered_nontested_0 + recovered_tested_0) * 100 / total_population_0
- registered_corona_0 = infected_tested_0 + symptoms_tested_0 + recovered_tested_0 + dead_corona_tested_0
- dead_corona_perc_0 = (dead_corona_nontested_0 + dead_corona_tested_0) * 100 / total_population_0
- dead_noncorona_perc_0 = dead_noncorona_0 * 100 / total_population_0
- frac_coronaDeadOfAllDead_0 = 100 * dead_corona_perc_0 / max(1e-15, dead_corona_perc_0 + dead_noncorona_perc_0)
- epidemic_extinguished_bool_0 = {1 if infected_nontested_0 + infected_tested_0 + symptoms_nontested_0 + symptoms_tested_0 < number_cutoff; otherwise 0}
- n_lockdowns = {1 if time - Time_government_action_0 > 0 * lockdown_duration; otherwise 0} + {1 if time - Time_government_action_0 > 1 * lockdown_duration; otherwise 0} + {1 if time - Time_government_action_0 > 2 * lockdown_duration; otherwise 0} + {1 if time - Time_government_action_0 > 3 * lockdown_duration; otherwise 0} + {1 if time - Time_government_action_0 > 4 * lockdown_duration; otherwise 0} + {1 if time - Time_government_action_0 > 5 * lockdown_duration; otherwise 0} + {1 if time - Time_government_action_0 > 6 * lockdown_duration; otherwise 0} + {1 if time - Time_government_action_0 > 7 * lockdown_duration; otherwise 0} + {1 if time - Time_government_action_0 > 8 * lockdown_duration; otherwise 0} + {1 if time - Time_government_action_0 > 9 * lockdown_duration; otherwise 0} + {1 if time - Time_government_action_0 > 10 * lockdown_duration; otherwise 0} + {1 if time - Time_government_action_0 > 11 * lockdown_duration; otherwise 0} + {1 if time - Time_government_action_0 > 12 * lockdown_duration; otherwise 0} + {1 if time - Time_government_action_0 > 13 * lockdown_duration; otherwise 0} + {1 if time - Time_government_action_0 > 14 * lockdown_duration; otherwise 0} + {1 if time - Time_government_action_0 > 15 * lockdown_duration; otherwise 0} + {1 if time - Time_government_action_0 > 16 * lockdown_duration; otherwise 0} + {1 if time - Time_government_action_0 > 17 * lockdown_duration; otherwise 0} + {1 if time - Time_government_action_0 > 18 * lockdown_duration; otherwise 0} + {1 if time - Time_government_action_0 > 19 * lockdown_duration; otherwise 0} + {1 if time - Time_government_action_0 > 20 * lockdown_duration; otherwise 0} + {1 if time - Time_government_action_0 > 21 * lockdown_duration; otherwise 0} + {1 if time - Time_government_action_0 > 22 * lockdown_duration; otherwise 0} + {1 if time - Time_government_action_0 > 23 * lockdown_duration; otherwise 0} + {1 if time - Time_government_action_0 > 24 * lockdown_duration; otherwise 0} + {1 if time - Time_government_action_0 > 25 * lockdown_duration; otherwise 0} + {1 if time - Time_government_action_0 > 26 * lockdown_duration; otherwise 0} + {1 if time - Time_government_action_0 > 27 * lockdown_duration; otherwise 0} + {1 if time - Time_government_action_0 > 28 * lockdown_duration; otherwise 0} + {1 if time - Time_government_action_0 > 29 * lockdown_duration; otherwise 0} + {1 if time - Time_government_action_0 > 30 * lockdown_duration; otherwise 0} + {1 if time - Time_government_action_0 > 31 * lockdown_duration; otherwise 0} + {1 if time - Time_government_action_0 > 32 * lockdown_duration; otherwise 0} + {1 if time - Time_government_action_0 > 33 * lockdown_duration; otherwise 0} + {1 if time - Time_government_action_0 > 34 * lockdown_duration; otherwise 0} + {1 if time - Time_government_action_0 > 35 * lockdown_duration; otherwise 0} + {1 if time - Time_government_action_0 > 36 * lockdown_duration; otherwise 0} + {1 if time - Time_government_action_0 > 37 * lockdown_duration; otherwise 0} + {1 if time - Time_government_action_0 > 38 * lockdown_duration; otherwise 0} + {1 if time - Time_government_action_0 > 39 * lockdown_duration; otherwise 0} + {1 if time - Time_government_action_0 > 40 * lockdown_duration; otherwise 0} + {1 if time - Time_government_action_0 > 41 * lockdown_duration; otherwise 0} + {1 if time - Time_government_action_0 > 42 * lockdown_duration; otherwise 0} + {1 if time - Time_government_action_0 > 43 * lockdown_duration; otherwise 0} + {1 if time - Time_government_action_0 > 44 * lockdown_duration; otherwise 0} + {1 if time - Time_government_action_0 > 45 * lockdown_duration; otherwise 0} + {1 if time - Time_government_action_0 > 46 * lockdown_duration; otherwise 0} + {1 if time - Time_government_action_0 > 47 * lockdown_duration; otherwise 0} + {1 if time - Time_government_action_0 > 48 * lockdown_duration; otherwise 0} + {1 if time - Time_government_action_0 > 49 * lockdown_duration; otherwise 0} + {1 if time - Time_government_action_0 > 50 * lockdown_duration; otherwise 0} + {1 if time - Time_government_action_0 > 51 * lockdown_duration; otherwise 0}
- intermittent_time = time - n_lockdowns * lockdown_duration - n_pauses * lockdownPause_duration_0
- Government_induced_isolation_factor_0 = social_distancing_factor * (1 + 2.5 * symptoms_tested_0 / symptomatic_numberTolerance_0 * {0 if time < Time_government_action_0; otherwise governmentResponseFactorToDiagnosedInfected_0})
- Social_Distance = {Social_Distance_base * Government_induced_isolation_factor_0 if time > Time_government_action_0 and intermittent_time < Time_government_action_0 - lockdown_duration * (1 - timeFraction_lockdown_0); otherwise Social_Distance_base}
- Total_Infection_coefficient = (infected_nontested_0 * Infection_from_non_tested_no_symptoms_0 + symptoms_nontested_0 * Infection_from_non_tested_symptoms + infected_tested_0 * Infection_from_tested_no_symptoms_0 + symptoms_tested_0 * Infection_from_tested_symptoms) * (1 - epidemic_extinguished_bool_0) / Social_Distance

Functions
- population_growth(S, T, k) = S * T * k

Parameters
Testing_Randome (test_random) = 0.0008; Normal_death_rate_constant_0 (death_rate_natural) = 3.29e-05; Corona_death_rate_constant (death_rate_corona) = 0.002; Birth_rate (birth_rate) = 3.29e-05; Testing_for_Symptoms (test_symptoms) = 500; Corona_recover (recovery_rate) = 0.067; Symptoms_appear (symptoms_rate) = 0.30165; Infection_from_non_tested_no_symptoms_0 (iota_ntns) = 0.508; Infection_from_non_tested_symptoms (iota_nts) = 0.25; Infection_from_tested_no_symptoms_0 (iota_tns) = 0.025; Infection_from_tested_symptoms (iota_ts) = 0.025; Time_government_action_0 (t_government_action) = 15
lockdown_duration (t_lockdown) = 7 d; lockdownPause_duration_0 (t_lockdown_pause) = 7 d; n_pauses = 0 1; timeFraction_lockdown_0 (t_lockdown_effective) = 0.55; number_cutoff = 0 1; symptomatic_numberTolerance_0 (symptoms_tolerance) = 141; governmentResponseFactorToDiagnosedInfected_0 (bool_adaptive_lockdown) = 0; social_distancing_factor = 10; Social_Distance_base (social_distance_base) = 534700